Relations of Homo sapiens SSU72 in Comparative Toxicogenomics Database, through Pathway Commons
Gene-to-gene relations here were derived automatically, often by joining two papers through a shared chemical. They need not mean that one gene acts on the other.

SSU72 has its expression controlled by INS [PMID 28628672]; NOG [PMID 27188386]; TP53 [PMID 19946333].
SSU72 is affected by (+)-catechin [PMID 24763279]; 3-isobutyl-1-methyl-7H-xanthine [PMID 28628672]; Arsenic [PMID 25304211]; bisphenol A [PMID 28505145, 28628672, 31601247]; bisphenol F [PMID 28628672]; copper(II) sulfate [PMID 19549813]; cyclosporin A [PMID 25562108]; dexamethasone [PMID 28628672]; disodium selenite [PMID 18175754]; dorsomorphin [PMID 27188386]; doxorubicin [PMID 29803840]; fulvestrant [PMID 31601247]; indometacin [PMID 28628672]; ivermectin [PMID 32959892]; methyl methanesulfonate [PMID 23649840]; methylarsonous acid [PMID 23487506]; paracetamol [PMID 22230336, 33387578]; sunitinib [PMID 31533062]; valproic acid [PMID 23179753, 26272509, 27188386, 28001369, 29154799]; volatile organic compound [PMID 20823639].